Organism: Homo sapiens
Source: HGNC, mainclass

Members (14):
- TTL, TTLL1, TTLL10, TTLL11, TTLL12, TTLL13, TTLL2, TTLL3, TTLL4, TTLL5, TTLL6, TTLL7, TTLL8, TTLL9

Category: Tubulin tyrosine ligase family